enviPath rule Formamidine > Amide + Methyl or Amine derivative: [#6:6]-[#7:3]-[#6:2]=[#7:1]-[#6:5]>>[#6:5]-[#7:1]-[#6:2]=O.[#6:6]-[#7:3]

[#6:6]-[#7:3]-[#6:2]=[#7:1]-[#6:5]
[#6:5]-[#7:1]-[#6:2]=O.[#6:6]-[#7:3]